Automatic matches of the figure's words to Homo sapiens gene names (unchecked): HLA-DMA, TIMP1, ATN1, HARS1, SRSF5, HGS, NBL1

Caption: General synthetic pathway for the synthesis of 1–3.
Paper: Click-Capable Phenanthriplatin Derivatives as Tools to Study Pt(II)-Induced Nucleolar Stress. Paul D. O’Dowd, et al. ACS Chem Biol. 2024 Apr 19;19(4):875-885. PMC11040607, F2
Pathway figure: Click-Capable Phenanthriplatin Derivatives as Tools to Study Pt(II)-Induced Nucleolar Stress
